Dissecting the regulatory roles of ORM proteins in the sphingolipid pathway of plants
Dissecting the regulatory roles of ORM proteins in the sphingolipid pathway of plants. Adil Alsiyabi, et al. PLoS Comput Biol. 2021 Jan;17(1):e1008284. PMC7872301, F1

A metabolic network displaying the main reactions constituting the sphingolipid pathway. Blue flux values correspond to reactions catalyzed by CSI and red flux values correspond to reactions catalyzed by CS II. SPT: serine palmitoyltransferase, KSR: 3-ketosphinganine reductase, SBH: LCB C-4 hydroxylase, CSI: class I ceramide synthase, CSII: class II ceramide synthase, SLD: LCB Δ8 desaturase, FAH: fatty acid hydroxylase, GCS: glucosylceramide synthase, GlcCer: glucosylceramide, GIPCS: glycosyl inositolphosphoceramide synthase, LCB: long chain base. C16 and C24 are fatty acids of length 16 and 24 carbons, respectively.

Automatic matches of the figure's words to Mus musculus gene names (unchecked): Spt, Csi, Fah
